tRNASer (uridine44-2'-O)-methyltransferase
EC 2.1.1.211
Class: Transferases > Transferring one-carbon groups > Methyltransferases
Systematic name: S-adenosyl-L-methionine:tRNASer (uridine44-2'-O)-methyltransferase
Also called: TRM44

Reaction
* S-adenosyl-L-methionine + uridine44 in tRNASer = S-adenosyl-L-homocysteine + 2'-O-methyluridine44 in tRNASer

Substrates
* S-adenosyl-L-methionine; uridine44 in tRNASer

Products
* S-adenosyl-L-homocysteine; 2'-O-methyluridine44 in tRNASer

Comment
* The 2'-O-methylation of uridine44 contributes to stability of tRNASer(CGA).

Orthologs
* tRNASer (uridine44-2'-O)-methyltransferase (TRM44, METTL19, K15447): human TRMT44; budding yeast TRM44

History
* EC 2.1.1.211 created 2011

References
* Kotelawala L et al. Identification of yeast tRNA Um(44) 2'-O-methyltransferase (Trm44) and demonstration of a Trm44 role in sustaining levels of specific tRNA(Ser) species. RNA 14:158-69 (2008) PMID:18025252
